Reaction: Beta GalNAc globoside [side 1] = Beta GalNAc globoside [side 2]
Mass and charge balanced. Transport between compartments.
Compounds:
- Beta GalNAc globoside (MNXM163763; biggM:acgbgbside_cho)

The same reaction in each source database:
- BiGG: Beta GalNAc globoside [Golgi] = Beta GalNAc globoside [cytosol]
- BiGG: Beta GalNAc globoside [lysosome] = Beta GalNAc globoside [cytosol]

Names: Acgbgbside hs intracellular transport

Source identifiers: BiGG ACGBGBSIDEtg_cho, BiGG ACGBGBSIDEtl_cho
MetaNetX MNXR95255
